# Cerebral cortex of the brain
Organism: Homo sapiens
Source: UniProt tissue, tissue

Members (3):
1. SLITRK2, SLITRK4, SLITRK5